A compound

Properties:
Formula: C6H6Cl6
Exact mass: 287.8601
Mol weight: 290.82

Reactions:
this compound <=> gamma-Pentachlorocyclohexene + Hydrochloric acid (R05386, EC 4.5.1.-)

Pathways:
Chlorocyclohexane and chlorobenzene degradation (map00361)
Metabolic pathways (map01100)
Microbial metabolism in diverse environments (map01120)

Classification:
Pesticides > Pesticides > Insecticides > Organochlorine insecticides

The compound described above: Lindane
KEGG compound C07075
Also called: gamma-Hexachlorocyclohexane; 1,2,3,4,5,6-Hexachlorocyclohexane; Benzene hexachloride; gamma-BHC

Comment:
Same as: D00360

Cross-references:
CAS: 58-89-9
PubChem: 9286
ChEBI: 32888
J-GLOBAL: J5.144F
